MNXR173278: Steryl-ester acylhydrolase

Reaction: 3beta-Hydroxysterol (MNXM729150) + Fatty acid (MNXM739622) = Steryl ester (MNXM738602) + H2O (WATER)
Not balanced or not checked.
Compounds:
- 3beta-Hydroxysterol (MNXM729150; seedM:cpd01808), C17H28O, charge 0, SMILES O[C@H]1CCC2C(CCC3C4CCCC4CCC23)C1
- Fatty acid (MNXM739622; seedM:cpd19000), CHO2*, charge 0, SMILES [*]C(=O)O[H]
- Steryl ester (MNXM738602; seedM:cpd11979), C18H27O2*, charge 0, SMILES [*]C(=O)OC1CCC2C(CCC3C4CCCC4CCC23)C1
- H2O (WATER; mnx:WATER), H2O, charge 0, SMILES [H]O[H]
EC numbers: 3.1.1.13 (sterol esterase)

The same reaction in each source database:
- ModelSEED rxn15303 (Steryl-ester acylhydrolase; R02115): H2O + Steryl ester = H+ + 3beta-Hydroxysterol + Fatty acid
- ModelSEED rxn39325 (Steryl-ester acylhydrolase): H2O + Steryl ester = H+ + Sterol + Fatty acid
